Folate biosynthesis in Acinetobacter baumannii AYE
Subsystem of iCN718, a genome-scale metabolic model of Acinetobacter baumannii AYE. It holds 14 reactions and 17 genes.

1. GTP cyclohydrolase I, EC 3.5.4.16
   GTP C10H12N5O14P3 + H2O => 2-Amino-4-hydroxy-6-(erythro-1,2,3-trihydroxypropyl)dihydropteridine triphosphate + Formate + H+  (cytosol)
   Genes: ABAYE_RS06005
   Rhea 17476, 17473; KEGG R00424; MetaNetX MNXR100453

2. 6-pyruvoyltetrahydropterin synthase, EC 4.2.3.12
   2-Amino-4-hydroxy-6-(erythro-1,2,3-trihydroxypropyl)dihydropteridine triphosphate => 6-Pyruvoyl-5,6,7,8-tetrahydropterin + Inorganic triphosphate  (cytosol)
   Genes: ABAYE_RS10560
   Rhea 22050, 22051; KEGG R04286; MetaNetX MNXR141260

3. Alkaline phosphatase  Dihydroneopterin, EC 3.1.3.1
   2-Amino-4-hydroxy-6-(erythro-1,2,3-trihydroxypropyl)dihydropteridine triphosphate + 3 H2O <=> Dihydroneopterin + 2 H+ + 3 Phosphate  (cytosol)
   Genes: ABAYE_RS04585
   KEGG R04620; MetaNetX MNXR139295

4. Dihydroneopterin aldolase
   Dihydroneopterin <=> 2 Amino 4 hydroxy 6 hydroxymethyl 7 8 dihydropteridine C7H9N5O2 + Glycolaldehyde  (cytosol)
   Genes: ABAYE_RS07485
   MetaNetX MNXR138235

5. 2-amino-4-hydroxy-6-hydroxymethyldihydropteridine diphosphokinase
   2 Amino 4 hydroxy 6 hydroxymethyl 7 8 dihydropteridine C7H9N5O2 + ATP C10H12N5O13P3 => 2 Amino 4 hydroxy 6 hydroxymethyl 7 8 dihydropteridine diphosphate C7H8N5O8P2 + AMP C10H12N5O7P + H+  (cytosol)
   Genes: ABAYE_RS07490 or ABAYE_RS15840
   MetaNetX MNXR138523

6. DHPSSS
   2 Amino 4 hydroxy 6 hydroxymethyl 7 8 dihydropteridine diphosphate C7H8N5O8P2 + 4-Aminobenzoate => Dihydropteroate  (cytosol)
   Genes: ABAYE_RS04565 or ABAYE_RS17740 or ABAYE_RS17940 or ABAYE_RS17960

7. Dihydrofolate synthase, EC 6.3.2.12, 6.3.2.17
   ATP C10H12N5O13P3 + Dihydropteroate + L-Glutamate => ADP C10H12N5O10P2 + 7,8-Dihydrofolate + H+ + Phosphate  (cytosol)
   Genes: ABAYE_RS03620
   Rhea 23585, 23587; KEGG R02237; MetaNetX MNXR140043

8. Dihydropteroate synthase
   2 Amino 4 hydroxy 6 hydroxymethyl 7 8 dihydropteridine C7H9N5O2 + 4-Aminobenzoate => Dihydropteroate + H2O  (cytosol)
   Genes: ABAYE_RS04565 or ABAYE_RS17740 or ABAYE_RS17940 or ABAYE_RS17960
   MetaNetX MNXR142732

9. Dihydroneopterin monophosphate dephosphorylase, EC 3.6.1.-
   Dihydroneopterin monophosphate + H2O => Dihydroneopterin + Phosphate  (cytosol)
   Genes: ABAYE_RS17045
   Rhea 25308, 25309; KEGG R04621; MetaNetX MNXR126238

10. 4-amino-4-deoxychorismate synthase, EC 2.6.1.85
   Chorismate + L-Glutamine => 4-amino-4-deoxychorismate + L-Glutamate  (cytosol)
   Genes: ABAYE_RS05165
   Rhea 11672, 11675; KEGG R01716; MetaNetX MNXR95440

11. 4-aminobenzoate synthase, EC 4.1.3.38
   4-amino-4-deoxychorismate => 4-Aminobenzoate + H+ + Pyruvate  (cytosol)
   Genes: ABAYE_RS15585
   Rhea 16201, 16203; KEGG R05553; MetaNetX MNXR95436

12. 5,6,7,8-Tetrahydrofolate:NADP+ oxidoreductase, EC 1.5.1.3
   Folate + 2 H+ + 2 NADPH => 2 NADP+ + 5,6,7,8-Tetrahydrofolate  (cytosol)
   Genes: ABAYE_RS16490 or ABAYE_RS19460 or ABAYE_RS18090
   KEGG R00940; MetaNetX MNXR104810

13. Dihydrofolate:NAD+ oxidoreductase, EC 1.5.1.3
   Folate + H+ + NADH => 7,8-Dihydrofolate + NAD+  (cytosol)
   Genes: ABAYE_RS16490 or ABAYE_RS19460 or ABAYE_RS18090
   KEGG R02235; MetaNetX MNXR97399

14. 5,6,7,8-Tetrahydrofolate:NAD+ oxidoreductase, EC 1.5.1.3
   Folate + 2 H+ + 2 NADH => 2 NAD+ + 5,6,7,8-Tetrahydrofolate  (cytosol)
   Genes: ABAYE_RS16490 or ABAYE_RS19460 or ABAYE_RS18090
   KEGG R00937; MetaNetX MNXR104809

Genes: ABAYE_RS06005, ABAYE_RS17045, ABAYE_RS07485, ABAYE_RS15585, ABAYE_RS07490, ABAYE_RS15840, ABAYE_RS05165, ABAYE_RS03620, ABAYE_RS10560, ABAYE_RS04585, ABAYE_RS04565, ABAYE_RS17740, ABAYE_RS17940, ABAYE_RS17960, ABAYE_RS16490, ABAYE_RS19460, ABAYE_RS18090